Regulon: Glycine regulon
Species: Mycobacterium smegmatis str. MC2 155
Database: RegPrecise 3
Biological process: Glycine metabolism
Effector: Glycine
Regulator family: RF00504
Regulog: Glycine - Mycobacteriaceae
Regulator type: RNA regulatory element
Size: 1 genes in 1 operons
Method: comparative genomics reconstruction; positions are relative to the first gene's start codon

Regulated operons:
Operon gcvB
  Element: ATCGACCTGTGCGGG... at -284 (score 50.3); CCACGATGCCTCTGG... at -187 (score 31.4)
  gcvB (MSMEG_3642): Glycine dehydrogenase [decarboxylating] (glycine cleavage system P protein) (EC 1.4.4.2)
